# T-box(Trp) regulon

Organism: Clostridium scindens ATCC 35704
Source: RegPrecise 3
Regulator type: RNA regulatory element
Size: 3 genes in 1 operons
Method: comparative genomics reconstruction; positions are relative to the first gene's start codon

Regulated operons:
Operon trpX-trpY-trpZ
  Element: TAAAACCGTTGAGAA... at -321 (score 98.8)
  trpX (CLOSCI_01265): ABC transporter substrate-binding protein
  trpY (CLOSCI_01266): ABC transporter integral membrane protein
  trpZ (CLOSCI_01267): ABC transporter, ATP-binding protein

Biological process: Amino acid metabolism
Effector: Trp-tRNA
Regulator family: RF00230
Regulog: T-box(Trp) - Clostridiaceae
